Relations of Homo sapiens IKBKE in PhosphoSitePlus, through Pathway Commons

IKBKE changes the state of AKT1 [PMID 8978681, 9228007, 9445477, 9690513, 9722592, 10377409 and 1347 more]; IRF3 [PMID 9463386, 9566918, 10893229, 10920266, 12429724, 12524442 and 72 more]; IRF7 [PMID 9463386, 10893229, 12692549, 14703513, 16914100, 17526488 and 3 more]; TRAF2 [PMID 12721308, 12887920, 18981220, 19336568, 19369195, 20058876 and 14 more].
IKBKE controls phosphorylation of AKT1 [PMID 8978681, 9228007, 9445477, 9690513, 9722592, 10377409 and 1346 more]; ASB8 [PMID 32298923]; CDK2AP1 [PMID 22427660]; DDX3X [PMID 18212344, 21712546, 23312004, 23478265, 23749302, 24275569 and 3 more]; ESR1 [PMID 7838153, 9337862, 9528769, 10949034, 11108261, 11139588 and 40 more]; FAF1 [PMID 25159151, 30472208]; FERMT2 [PMID 18452278, 18669648, 19651622, 19690332, 20068231, 20071362 and 20 more]; FOXO3 [PMID 15084260, 23691078, 35966593]; GSK3A [PMID 10716737, 11035810, 11085518, 11254732, 11289110, 11331582 and 92 more]; HTT [PMID 19710014, 20064390, 21623356, 23297360, 24334607, 24505464 and 11 more]; IRF1 [PMID 24396068]; IRF3 [PMID 9463386, 9566918, 10920266, 12429724, 12524442, 14703513 and 69 more]; IRF7 [PMID 10893229, 16914100, 19893624, 25225665]; NFATC1 [PMID 27346349, 31730483]; NFKBIA [PMID 7479976, 7739562, 7796813, 7878466, 8550590, 8649784 and 110 more]; PBXIP1 [PMID 17081983, 18669648, 20363803, 22617229, 24275569, 24488098 and 1 more]; PELI1 [PMID 19264966, 21204785, 23312004, 24719451, 27251275]; RELA [PMID 10521409, 11259436, 11359840, 12368228, 12419817, 12759443 and 174 more]; RIGI [PMID 21068236, 23749302, 26354181]; STAT2 [PMID 9153303, 32759968, 37036972]; TRAF2 [PMID 18981220, 19336568, 19369195, 20058876, 21406692, 22115753 and 12 more]; XIAP [PMID 22072751, 24275569]; YAP1 [PMID 21712546, 24719451, 25159151, 28481329].
IKBKE has its phosphorylation controlled by EGFR [PMID 27287717].